Fructose and mannose metabolism; rn00520 Amino sugar and nucleotide sugar metabolism; rn01100 Metabolic pathways; rn01110 Biosynthesis of secondary metabolites in Acinetobacter baumannii ATCC 19606 = CIP 70.34 = JCM 6841
Subsystem of Curated model of A. baumannii ATCC 19606 (BioModels MODEL2406250008), a genome-scale metabolic model of Acinetobacter baumannii ATCC 19606 = CIP 70.34 = JCM 6841. It holds 3 reactions and 2 genes.

1. D-mannose 6-phosphate 1,6-phosphomutase (R01818), EC 5.4.2.8
   D-Mannose 6-phosphate <=> D-Mannose 1-phosphate  (cytoplasm)
   Genes: PROKKA_00114 or PROKKA_01038

2. GTP:alpha-D-mannose-1-phosphate guanylyltransferase (R00885), EC 2.7.7.13
   GTP + D-Mannose 1-phosphate => Diphosphate + GDP-mannose  (cytoplasm)

3. D-mannose-6-phosphate aldose-ketose-isomerase (R01819), EC 5.3.1.8
   D-Mannose 6-phosphate <=> beta-D-Fructose 6-phosphate  (cytoplasm)

Genes: PROKKA_00114, PROKKA_01038